Regulon: GntR regulon
Species: Acidovorax sp. JS42
Database: RegPrecise 3
Biological process: Gluconate utilization
Effector: Gluconate
Regulator family: LacI
Regulator locus tag: Ajs_2054
Regulog: GntR - Comamonadaceae
Regulator type: Transcription factor
Regulation mode: repressor
Size: 7 genes in 2 operons
Method: comparative genomics reconstruction; positions are relative to the first gene's start codon

Regulated operons:
Operon gntK-gntY-gntZ-gntX-edd-eda
  Site: TTAAGATAGCGCTATCTTTC at -180 (score 6)
  gntK (Ajs_2053): Thermoresistant gluconokinase (EC 2.7.1.12)
  gntY (Ajs_2052): Predicted gluconate TRAP family transporter, DctQ subunit
  gntZ (Ajs_2051): Predicted gluconate TRAP family transporter, DctM subunit
  gntX (Ajs_2050): Predicted gluconate TRAP family transporter, DctP subunit
  edd (Ajs_2049): 6-phosphogluconate dehydratase (EC 4.2.1.12)
  eda (Ajs_2048): 2-keto-3-deoxygluconate 6-phosphate aldolase (EC 4.1.2.14)
Operon gntR
  Sites: TCAAGATAGCGCTATCTTTA at -219 (score 6); GAAAGATAGCGCTATCTTAA at -55 (score 6)
  gntR (Ajs_2054): Gluconate utilization transcriptional regulator GntR, LacI family
